Pathway figure: Two-component and chemotaxis signalling in bacteria
Paper: Spatial organization in bacterial chemotaxis. Victor Sourjik, et al. EMBO J. 2010 Aug 18;29(16):2724-2733. PMC2924652, F1

Caption: Two-component and chemotaxis signalling in bacteria. (A) Schematic representation of the canonical two-component system. Sensory histidine kinase (HK) is composed of the input (blue) and the autokinase (red) domains; the kinase is typically a dimer. The response regulator (RR) consists of the receiver (purple) and output (green) domains. The phosphate group is transferred from the histidine residue on the kinase to the asparate residue on the response regulator, activating the output domain, which typically regulates gene expression. The response regulator can be dephosphorylated by the phosphatase activity of the kinase. (B) Molecular composition of the chemotaxis pathway in E. coli. Receptors sense and transmit signals to regulate the activity of the cytoplasmic histidine kinase CheA. Receptors form trimers of dimers, where different types of receptors (light or dark blue) are mixed. CheA binding and regulation by receptors are aided by CheW. CheA transfers phosphate group to CheY, the single-domain response regulator controlling flagellar motor, and to CheB, composed of the regulatory receiver domain and the output methylesterase domain. Receptors are methylated on glutamate residues by the methyltransferase CheR. CheY is dephosphorylated by the phosphatase CheZ. Receptors, CheW, CheA and CheZ form a stable signalling core, to which CheR, CheB and CheY dynamically localize.
